A KEGG ortholog group

[Pathways]
* RNA degradation (map03018)

[Functional classification]
* KEGG Orthology (KO) > Brite Hierarchies > Protein families: genetic information processing > Messenger RNA biogenesis
* Messenger RNA biogenesis > Eukaryotic type > mRNA degradation factors > 3'-5' decay > Core exosome factors

This ortholog is exosome complex component MTR3.
KEGG ortholog K12587
Symbol: MTR3, EXOSC6

[Genes in model organisms]
* Homo sapiens (human): EXOSC6
* Mus musculus (house mouse): Exosc6
* Drosophila melanogaster (fruit fly): Mtr3
* Caenorhabditis elegans (nematode): exos-4.2
* Saccharomyces cerevisiae (budding yeast): MTR3
* Arabidopsis thaliana (thale cress): RRP41L
* Rattus norvegicus (rat): Exosc6
* Danio rerio (zebrafish): exosc6
* Schizosaccharomyces pombe (fission yeast): mtr3
* Oryza sativa japonica (Japanese rice): 4344519, 9269241

[Cross-references]
* COG: COG0689

[References]
* Wang HW et al. Architecture of the yeast Rrp44 exosome complex suggests routes of RNA recruitment for 3' end processing. Proc Natl Acad Sci U S A 104:16844-9 (2007) doi:10.1073/pnas.0705526104
* Basu U et al. The RNA exosome targets the AID cytidine deaminase to both strands of transcribed duplex DNA substrates. Cell 144:353-63 (2011) doi:10.1016/j.cell.2011.01.001
